Organism: Homo sapiens
Assembly: Heterotetramer

Components:
NR1I2 (Nuclear receptor subfamily 1 group I member 2, UniProt O75469), 2 copies
NCOA1 (Nuclear receptor coactivator 1, UniProt Q15788), 2 copies

PDB structures: 8f5y, 5x0r, 1nrl, 5a86
Evidence: physical interaction evidence used in manual assertion (ECO:0000353); intact:EBI-12519188
References: PMID 12909012

Complex: PXR-NCOA1 activated nuclear receptor complex
Complex Portal accession: CPX-517
Also called: PXR-SRC1 complex; NR1I2-NCOA1 complex

Member of the nuclear receptor (NR) family of ligand-regulated transcription factor complexes controlling the expression of numerous genes with a role in metabolism. The pregnane X receptor (NR1I2/PXR) is a central xenobiotic sensor that detects potentially toxic chemicals and regulates the expression of genes central to their breakdown and removal. Like other members of the orphan class of the NR superfamily, NR1I2 contains DNA-binding and ligand-binding domain (DBD, LBD). Upon ligand binding, transcriptional coactivators, such as NCOA1 (Q15788), are recruited leading to transcriptional activation. NR1I2 also binds as a heterotetramer with the 9-cis retinoic acid receptor (RXRA, P19793, CPX-496) to xenobiotic response elements in cytochrome P450 3A (CYP3A) gene promoters and is activated by the spectrum of chemicals that are known to induce CYP3A gene expression.

Properties: The NR1I2 LBD forms a heterodimer in the asymmetric unit of this structure. Coactivator NCOA1 contains LXXLL motif (where X is any amino acid) which forms strong ligand-dependent interactions with NRs. NCOA1 forms two distinct helices and binds adjacent to the body of NR1I2. The binding of a coactivator reduces the mobility of regions involved in ligand and cofactor binding.

Gene Ontology: RNA polymerase II regulatory region sequence-specific DNA binding (GO:0000977); positive regulation of transcription from RNA polymerase II promoter (GO:0045944); transcription regulator complex (GO:0005667); nuclear receptor activity (GO:0004879)